MNXR147197: L-Amino-acid:oxygen oxidoreductase (deaminating)

Reaction: an L-alpha-amino acid + O2 + H2O = NH4(+) + 2-Oxo acid + H2O2
Not balanced or not checked.
Compounds:
- an L-alpha-amino acid (MNXM381; chebi:59869), C2H4NO2*, charge 0, SMILES [*][C@H]([NH3+])C(=O)[O-]
- O2 (MNXM735438; chebi:15379), O2, charge 0, SMILES O=O
- H2O (WATER; mnx:WATER), H2O, charge 0, SMILES [H]O[H]
- NH4(+) (MNXM729302; chebi:28938), H4N, charge 1, SMILES [H][N+]([H])([H])[H]
- 2-Oxo acid (MNXM730326; seedM:cpd11625), C2O3*, charge -1, SMILES [*]C(=O)C(=O)[O-]
- H2O2 (MNXM732620; chebi:16240), H2O2, charge 0, SMILES [H]OO[H]
EC numbers: 1.4.3.2 (L-amino-acid oxidase)

The same reaction in each source database:
- ModelSEED rxn05949 (L-Amino-acid:oxygen oxidoreductase (deaminating); R01259): H2O + O2 + L-Amino acid = NH3 + H2O2 + 2-Oxo acid
